EC 3.5.2.7: imidazolonepropionase

Reaction catalysed:
- 4-imidazolone-5-propanoate + H2O = N-formimidoyl-L-glutamate
Other names: 4(5)-imidazolone-5(4)-propionic acid hydrolase; Imidazolone-5-propionate hydrolase; imidazolone propionic acid hydrolase
Class: Hydrolases (EC 3.-.-.-) > Acting on carbon-nitrogen bonds, other than peptide bonds (EC 3.5.-.-) > In cyclic amides (EC 3.5.2.-)
Rhea reactions: 4-imidazolone-5-propanoate + H2O = N-formimidoyl-L-glutamate (RHEA:23660)
Cofactors recorded on its proteins: Fe(3+) (277), Zn(2+) (276)
Pathways recorded on its proteins:
- Amino-acid degradation; L-histidine degradation into L-glutamate; N-formimidoyl-L-glutamate from L-histidine (278)

Swiss-Prot proteins (277 in 277 organisms):
- Acidiphilium cryptum (strain JF-5): hutI (A5FZB8)
- Acinetobacter baumannii (strain AB0057): hutI (B7I268)
- Acinetobacter baumannii (strain AB307-0294): hutI (B7GUU8)
- Acinetobacter baumannii (strain ACICU): hutI (B2I2C1)
- Acinetobacter baumannii (strain ATCC 17978 / DSM 105126 / CIP 53.77 / LMG 1025 / NCDC KC755 / 5377): hutI (A3MA48)
- Aeromonas hydrophila subsp. hydrophila (strain ATCC 7966 / DSM 30187 / BCRC 13018 / CCUG 14551 / JCM 1027 / KCTC 2358 / NCIMB 9240 / NCTC 8049): hutI (A0KF84)
- Aeromonas salmonicida (strain A449): hutI (A4SSN5)
- Agrobacterium fabrum (strain C58 / ATCC 33970) (Agrobacterium tumefaciens (strain C58)): hutI (Q8U8Z6)
- Aliivibrio fischeri (strain ATCC 700601 / ES114) (Vibrio fischeri): hutI (Q5E0C3)
- Aliivibrio fischeri (strain MJ11) (Vibrio fischeri): hutI (B5ETN4)
- Aliivibrio salmonicida (strain LFI1238) (Vibrio salmonicida (strain LFI1238)): hutI (B6ERX5)
- Alkaliphilus metalliredigens (strain QYMF): hutI (A6TSW9)
- Alkaliphilus oremlandii (strain OhILAs) (Clostridium oremlandii (strain OhILAs)): hutI (A8MF65)
- Alteromonas mediterranea (strain DSM 17117 / CIP 110805 / LMG 28347 / Deep ecotype): hutI (B4RW95)
- Anaeromyxobacter dehalogenans (strain 2CP-C): hutI (Q2IHZ6)
- Anaeromyxobacter dehalogenans (strain ATCC BAA-258 / DSM 21875 / 2CP-1): hutI (B8JBF9)
- Anaeromyxobacter sp. (strain K): hutI (B4UEL6)
- Aromatoleum aromaticum (strain DSM 19018 / LMG 30748 / EbN1) (Azoarcus sp. (strain EbN1)): hutI (Q5NZY0)
- Arthrobacter sp. (strain FB24): hutI (A0JUI7)
- Bacillus anthracis: hutI (Q81Y47)
- Bacillus anthracis (strain A0248): hutI (C3P4M0)
- Bacillus anthracis (strain CDC 684 / NRRL 3495): hutI (C3L984)
- Bacillus cereus (strain 03BB102): hutI (C1EN91)
- Bacillus cereus (strain AH187): hutI (B7HKI9)
- Bacillus cereus (strain AH820): hutI (B7JI78)
- Bacillus cereus (strain ATCC 10987 / NRS 248): hutI (Q733I0)
- Bacillus cereus (strain ATCC 14579 / DSM 31 / CCUG 7414 / JCM 2152 / NBRC 15305 / NCIMB 9373 / NCTC 2599 / NRRL B-3711): hutI (Q81AC8)
- Bacillus cereus (strain B4264): hutI (B7HCC8)
- Bacillus cereus (strain G9842): hutI (B7ISJ0)
- Bacillus cereus (strain Q1): hutI (B9IUG8)
- Bacillus cereus (strain ZK / E33L): hutI (Q637I0)
- Bacillus cytotoxicus (strain DSM 22905 / CIP 110041 / 391-98 / NVH 391-98): hutI (A7GQZ8)
- Bacillus mycoides (strain KBAB4) (Bacillus weihenstephanensis): hutI (A9VPT6)
- Bacillus subtilis (strain 168): hutI (P42084)
- Bacillus thuringiensis (strain Al Hakam): hutI (A0RH37)
- Bacillus thuringiensis subsp. konkukian (strain 97-27): hutI (Q6HFF1)
- Bacillus velezensis (strain DSM 23117 / BGSC 10A6 / LMG 26770 / FZB42) (Bacillus amyloliquefaciens subsp. plantarum): hutI (A7ZAE6)
- Bacteroides fragilis (strain ATCC 25285 / DSM 2151 / CCUG 4856 / JCM 11019 / LMG 10263 / NCTC 9343 / Onslow / VPI 2553 / EN-2): hutI (Q5L8E4)
- Bacteroides fragilis (strain YCH46): hutI (Q64NP4)
- Bacteroides thetaiotaomicron (strain ATCC 29148 / DSM 2079 / JCM 5827 / CCUG 10774 / NCTC 10582 / VPI-5482 / E50): hutI (Q8A4B1)
- Bdellovibrio bacteriovorus (strain ATCC 15356 / DSM 50701 / NCIMB 9529 / HD100): hutI (Q6MJP9)
- Bos taurus (Bovine): AMDHD1 (A5PJV3)
- Bradyrhizobium diazoefficiens (strain JCM 10833 / BCRC 13528 / IAM 13628 / NBRC 14792 / USDA 110): hutI (Q89GV2)
- Bradyrhizobium sp. (strain BTAi1 / ATCC BAA-1182): hutI (A5EQB8)
- Bradyrhizobium sp. (strain ORS 278): hutI (A4YNK6)
- Brevibacillus brevis (strain 47 / JCM 6285 / NBRC 100599): hutI (C0ZHT2)
- Brucella abortus (strain 2308): hutI (Q2YIL5)
- Brucella abortus (strain S19): hutI (B2SD97)
- Brucella abortus biovar 1 (strain 9-941): hutI (Q579E7)
- Brucella anthropi (strain ATCC 49188 / DSM 6882 / CCUG 24695 / JCM 21032 / LMG 3331 / NBRC 15819 / NCTC 12168 / Alc 37) (Ochrobactrum anthropi): hutI (A6WYU9)
- Brucella melitensis biotype 1 (strain ATCC 23456 / CCUG 17765 / NCTC 10094 / 16M): hutIH (Q8YD09)
- Brucella ovis (strain ATCC 25840 / 63/290 / NCTC 10512): hutI (A5VVJ5)
- Brucella suis (strain ATCC 23445 / NCTC 10510): hutI (A9WVU2)
- Brucella suis biovar 1 (strain 1330): hutI (Q8FVB5)
- Burkholderia ambifaria (strain ATCC BAA-244 / DSM 16087 / CCUG 44356 / LMG 19182 / AMMD) (Burkholderia cepacia (strain AMMD)): hutI (Q0BDL0)
- Burkholderia ambifaria (strain MC40-6): hutI (B1YT76)
- Burkholderia cenocepacia (strain ATCC BAA-245 / DSM 16553 / LMG 16656 / NCTC 13227 / J2315 / CF5610) (Burkholderia cepacia (strain J2315)): hutI (B4EDX1)
- Burkholderia cenocepacia (strain HI2424): hutI (A0K8U2)
- Burkholderia lata (strain ATCC 17760 / DSM 23089 / LMG 22485 / NCIMB 9086 / R18194 / 383): hutI (Q39EP4)
- Burkholderia mallei (strain ATCC 23344): hutI (Q62LJ2)
- Burkholderia multivorans (strain ATCC 17616 / 249): hutI (A9AGQ1)
- Burkholderia orbicola (strain AU 1054): hutI (Q1BHY1)
- Burkholderia orbicola (strain MC0-3): hutI (B1JV46)
- Burkholderia pseudomallei (strain 1106a): hutI (A3NX99)
- Burkholderia pseudomallei (strain 1710b): hutI (Q3JQH7)
- Burkholderia pseudomallei (strain 668): hutI (A3NBG6)
- Burkholderia pseudomallei (strain K96243): hutI (Q63SI0)
- Burkholderia thailandensis (strain ATCC 700388 / DSM 13276 / CCUG 48851 / CIP 106301 / E264): hutI (Q2SXJ3)
- Caenorhabditis elegans: amdh-1 (Q22419)
- Caldanaerobacter subterraneus subsp. tengcongensis (strain DSM 15242 / JCM 11007 / NBRC 100824 / MB4) (Thermoanaerobacter tengcongensis): hutI (Q8RCH7)
- Caulobacter sp. (strain K31): hutI (B0SYU7)
- Caulobacter vibrioides (strain ATCC 19089 / CIP 103742 / CB 15) (Caulobacter crescentus): hutI (P58079)
- Caulobacter vibrioides (strain NA1000 / CB15N) (Caulobacter crescentus): hutI (B8H2S2)
- Cereibacter sphaeroides (strain ATCC 17023 / DSM 158 / JCM 6121 / CCUG 31486 / LMG 2827 / NBRC 12203 / NCIMB 8253 / ATH 2.4.1.) (Rhodobacter sphaeroides): hutI (Q3J290)
- Cereibacter sphaeroides (strain ATCC 17029 / ATH 2.4.9) (Rhodobacter sphaeroides): hutI (A3PK22)
- Cereibacter sphaeroides (strain KD131 / KCTC 12085) (Rhodobacter sphaeroides): hutI (B9KSW5)
- Chelativorans sp. (strain BNC1): hutI (Q11E17)
- Chloroflexus aggregans (strain MD-66 / DSM 9485): hutI (B8GA45)
- Christiangramia forsetii (strain DSM 17595 / CGMCC 1.15422 / KT0803) (Gramella forsetii): hutI (A0LZE0)
- Chromobacterium violaceum (strain ATCC 12472 / DSM 30191 / JCM 1249 / CCUG 213 / NBRC 12614 / NCIMB 9131 / NCTC 9757 / MK): hutI (Q7P192)
- Clostridium tetani (strain Massachusetts / E88): hutI (Q891P9)
- Colwellia psychrerythraea (strain 34H / ATCC BAA-681) (Vibrio psychroerythus): hutI (Q487V5)
- Cupriavidus metallidurans (strain ATCC 43123 / DSM 2839 / NBRC 102507 / CH34) (Ralstonia metallidurans): hutI (Q1LJF1)
- Cupriavidus necator (strain ATCC 17699 / DSM 428 / KCTC 22496 / NCIMB 10442 / H16 / Stanier 337) (Ralstonia eutropha): hutI (Q0K7D1)
- Cupriavidus pinatubonensis (strain JMP 134 / LMG 1197) (Cupriavidus necator (strain JMP 134)): hutI (Q46XQ9)
- Cupriavidus taiwanensis (strain DSM 17343 / BCRC 17206 / CCUG 44338 / CIP 107171 / LMG 19424 / R1) (Ralstonia taiwanensis (strain LMG 19424)): hutI (B3R6A3)
- Cutibacterium acnes (strain DSM 16379 / KPA171202) (Propionibacterium acnes): hutI (Q6A5T8)
- Danio rerio (Zebrafish) (Brachydanio rerio): amdhd1 (Q7SXK5)
- Deinococcus deserti (strain DSM 17065 / CIP 109153 / LMG 22923 / VCD115): hutI (C1CWB5)
- Deinococcus radiodurans (strain ATCC 13939 / DSM 20539 / JCM 16871 / CCUG 27074 / LMG 4051 / NBRC 15346 / NCIMB 9279 / VKM B-1422 / R1): hutI (Q9RZ05)
- Desulfotalea psychrophila (strain LSv54 / DSM 12343): hutI (Q6AKP5)
- Dictyostelium discoideum (Social amoeba): amdhd1 (Q55CY3)
- Ectopseudomonas mendocina (strain ymp) (Pseudomonas mendocina): hutI (A4XZQ4)
- Erwinia tasmaniensis (strain DSM 17950 / CFBP 7177 / CIP 109463 / NCPPB 4357 / Et1/99): hutI (B2VC08)
- Flavobacterium johnsoniae (strain ATCC 17061 / DSM 2064 / JCM 8514 / BCRC 14874 / CCUG 350202 / NBRC 14942 / NCIMB 11054 / UW101) (Cytophaga johnsonae): hutI (A5FB49)
- Flavobacterium psychrophilum (strain ATCC 49511 / DSM 21280 / CIP 103535 / JIP02/86): hutI (A6H0H4)
- Fusobacterium nucleatum subsp. nucleatum (strain ATCC 25586 / DSM 15643 / BCRC 10681 / CIP 101130 / JCM 8532 / KCTC 2640 / LMG 13131 / VPI 4355): hutI (Q8RFG1)
- Geobacillus kaustophilus (strain HTA426): hutI (Q5L083)
- Geobacillus sp. (strain WCH70): hutI (C5DA20)
- Geobacillus thermodenitrificans (strain NG80-2): hutI (A4IMP4)
- Gluconobacter oxydans (strain 621H) (Gluconobacter suboxydans): hutI (Q5FRS2)
- Hahella chejuensis (strain KCTC 2396): hutI (Q2SEP8)
- Halalkalibacterium halodurans (strain ATCC BAA-125 / DSM 18197 / FERM 7344 / JCM 9153 / C-125) (Bacillus halodurans): hutI (Q9KBE4)
- Haloarcula marismortui (strain ATCC 43049 / DSM 3752 / JCM 8966 / VKM B-1809) (Halobacterium marismortui): hutI (Q5V1C1)
- Halobacterium salinarum (strain ATCC 29341 / DSM 671 / R1): hutI (B0R543)
- Halobacterium salinarum (strain ATCC 700922 / JCM 11081 / NRC-1) (Halobacterium halobium): hutI (Q9HQD6)
- Herpetosiphon aurantiacus (strain ATCC 23779 / DSM 785 / 114-95): hutI (A9AW17)
- Homo sapiens (Human): AMDHD1 (Q96NU7)
- Hyphomonas neptunium (strain ATCC 15444): hutI (Q0BZK3)
- Idiomarina loihiensis (strain ATCC BAA-735 / DSM 15497 / L2-TR): hutI (Q5QV40)
- Klebsiella pneumoniae subsp. pneumoniae (strain ATCC 700721 / MGH 78578): hutI (A6T6K7)
- Klebsiella variicola (strain 342) (Klebsiella pneumoniae): hutI (B5XZ83)
- Kosmotoga olearia (strain ATCC BAA-1733 / DSM 21960 / TBF 19.5.1): hutI (C5CFQ7)
- Legionella pneumophila (strain Corby): hutI (A5IGJ7)
- Legionella pneumophila (strain Lens): hutI (Q5WYI8)
- Legionella pneumophila (strain Paris): hutI (Q5X739)
- Legionella pneumophila subsp. pneumophila (strain Philadelphia 1 / ATCC 33152 / DSM 7513): hutI (Q5ZXM0)
- Maricaulis maris (strain MCS10) (Caulobacter maris): hutI (Q0AP91)
- Mesorhizobium japonicum (strain LMG 29417 / CECT 9101 / MAFF 303099) (Mesorhizobium loti (strain MAFF 303099)): hutI (Q983I1)
- Methylobacterium nodulans (strain LMG 21967 / CNCM I-2342 / ORS 2060): hutI (B8II09)
- Methylobacterium sp. (strain 4-46): hutI (B0UQ16)
- Micrococcus luteus (strain ATCC 4698 / DSM 20030 / JCM 1464 / CCM 169 / CCUG 5858 / IAM 1056 / NBRC 3333 / NCIMB 9278 / NCTC 2665 / VKM Ac-2230) (Micrococcus lysodeikticus): hutI (C5C8I6)
- Mus musculus (Mouse): Amdhd1 (Q9DBA8)
- Mycolicibacterium smegmatis (strain ATCC 700084 / mc(2)155) (Mycobacterium smegmatis): hutI (A0QRN6)
- Myxococcus xanthus (strain DK1622): hutI (Q1D4A5)
- Nematostella vectensis (Starlet sea anemone): amdhd1 (A7RX26)
- Nocardia farcinica (strain IFM 10152): hutI (Q5Z0G2)
- Nocardioides sp. (strain ATCC BAA-499 / JS614): hutI (A1SPZ7)
- Paenarthrobacter aurescens (strain TC1): hutI (A1R4S6)
- Parabacteroides distasonis (strain ATCC 8503 / DSM 20701 / CIP 104284 / JCM 5825 / NCTC 11152): hutI (A6LI30)
- Paraburkholderia phymatum (strain DSM 17167 / CIP 108236 / LMG 21445 / STM815) (Burkholderia phymatum): hutI (B2JCJ1)
- Paraburkholderia phytofirmans (strain DSM 17436 / LMG 22146 / PsJN) (Burkholderia phytofirmans): hutI (B2T2Y6)
- Paraburkholderia xenovorans (strain LB400): hutI (Q141F5)
- Paracidovorax citrulli (strain AAC00-1) (Acidovorax citrulli): hutI (A1TRE0)
- Paracoccus denitrificans (strain Pd 1222): hutI (A1AZX8)
- Phocaeicola vulgatus (strain ATCC 8482 / DSM 1447 / JCM 5826 / CCUG 4940 / NBRC 14291 / NCTC 11154) (Bacteroides vulgatus): hutI (A6KX92)
- Photobacterium profundum (strain SS9): hutI (Q6LQ59)
- Photorhabdus laumondii subsp. laumondii (strain DSM 15139 / CIP 105565 / TT01) (Photorhabdus luminescens subsp. laumondii): hutI (Q7N291)
- Picrophilus torridus (strain ATCC 700027 / DSM 9790 / JCM 10055 / NBRC 100828 / KAW 2/3): hutI (Q6L2W1)
- Polaromonas sp. (strain JS666 / ATCC BAA-500): hutI (Q12EQ4)
- Porphyromonas gingivalis (strain ATCC 33277 / DSM 20709 / CIP 103683 / JCM 12257 / NCTC 11834 / 2561): hutI (B2RLA8)
- Porphyromonas gingivalis (strain ATCC BAA-308 / W83): hutI (Q7MX82)
- Pseudoalteromonas atlantica (strain T6c / ATCC BAA-1087): hutI (Q15X43)
- Pseudoalteromonas translucida (strain TAC 125): hutI (Q3IJC9)
- Pseudomonas aeruginosa (strain ATCC 15692 / DSM 22644 / CIP 104116 / JCM 14847 / LMG 12228 / 1C / PRS 101 / PAO1): hutI (Q9HU91)
- Pseudomonas aeruginosa (strain LESB58): hutI (B7V3I5)
- Pseudomonas aeruginosa (strain UCBPP-PA14): hutI (Q02ES4)
- Pseudomonas entomophila (strain DSM 28517 / CCUG 61470 / CECT 7985 / L48): hutI (Q1I3R1)
- Pseudomonas fluorescens (strain ATCC BAA-477 / NRRL B-23932 / Pf-5): hutI (Q4KJN0)
- Pseudomonas fluorescens (strain Pf0-1): hutI (Q3KJE5)
- Pseudomonas paraeruginosa (strain DSM 24068 / PA7) (Pseudomonas aeruginosa (strain PA7)): hutI (A6VDL0)
- Pseudomonas putida (Arthrobacter siderocapsulatus): hutI (O31200)
- Pseudomonas putida (strain ATCC 47054 / DSM 6125 / CFBP 8728 / NCIMB 11950 / KT2440): hutI (Q88CZ9)
- Pseudomonas putida (strain ATCC 700007 / DSM 6899 / JCM 31910 / BCRC 17059 / LMG 24140 / F1): hutI (A5WA64)
- Pseudomonas putida (strain GB-1): hutI (B0KM55)
- Pseudomonas savastanoi pv. phaseolicola (strain 1448A / Race 6) (Pseudomonas syringae pv. phaseolicola (strain 1448A / Race 6)): hutI (Q48CD3)
- Pseudomonas syringae pv. syringae (strain B728a): hutI (Q4ZLW0)
- Pseudomonas syringae pv. tomato (strain ATCC BAA-871 / DC3000): hutI (Q87UL9)
- Psychrobacter cryohalolentis (strain ATCC BAA-1226 / DSM 17306 / VKM B-2378 / K5): hutI (Q1Q9E2)
- Psychromonas ingrahamii (strain DSM 17664 / CCUG 51855 / 37): hutI (A1STQ6)
- Pyrobaculum arsenaticum (strain DSM 13514 / JCM 11321 / PZ6): hutI (A4WKX3)
- Ralstonia nicotianae (strain ATCC BAA-1114 / GMI1000) (Ralstonia solanacearum): hutI (Q8XW31)
- Rhizobium meliloti (strain 1021) (Ensifer meliloti) (Sinorhizobium meliloti): hutI (O31196)
- Rhizobium rhizogenes (Agrobacterium rhizogenes): hutI (Q9KWE5)
- Rhizorhabdus wittichii (strain DSM 6014 / CCUG 31198 / JCM 15750 / NBRC 105917 / EY 4224 / RW1) (Sphingomonas wittichii): hutI (A5VFA5)
- Rhodococcus jostii (strain RHA1): hutI (Q0S7Q9)
- Rhodospirillum rubrum (strain ATCC 11170 / ATH 1.1.1 / DSM 467 / LMG 4362 / NCIMB 8255 / S1): hutI (Q2RUU1)
- Roseobacter denitrificans (strain ATCC 33942 / OCh 114) (Erythrobacter sp. (strain OCh 114)) (Roseobacter denitrificans): hutI (Q162E3)
- Rubrobacter xylanophilus (strain DSM 9941 / JCM 11954 / NBRC 16129 / PRD-1): hutI (Q1AYH1)
- Ruegeria pomeroyi (strain ATCC 700808 / DSM 15171 / DSS-3) (Silicibacter pomeroyi): hutI (Q5LRD9)
- Ruegeria sp. (strain TM1040) (Silicibacter sp.): hutI (Q1GC80)
- Saccharopolyspora erythraea (strain ATCC 11635 / DSM 40517 / JCM 4748 / NBRC 13426 / NCIMB 8594 / NRRL 2338): hutI (A4FNE8)
- Salinispora arenicola (strain CNS-205): hutI (A8M4I4)
- Salinispora tropica (strain ATCC BAA-916 / DSM 44818 / JCM 13857 / NBRC 105044 / CNB-440): hutI (A4X3X8)
- Salmonella agona (strain SL483): hutI (B5F065)
- Salmonella arizonae (strain ATCC BAA-731 / CDC346-86 / RSK2980): hutI (A9MJF3)
- Salmonella choleraesuis (strain SC-B67): hutI (Q57RH0)
- Salmonella dublin (strain CT_02021853): hutI (B5FP54)
- Salmonella enteritidis PT4 (strain P125109): hutI (B5QX58)
- Salmonella gallinarum (strain 287/91 / NCTC 13346): hutI (B5R754)
- Salmonella heidelberg (strain SL476): hutI (B4TC41)
- Salmonella paratyphi A (strain AKU_12601): hutI (B5BC37)
- Salmonella paratyphi A (strain ATCC 9150 / SARB42): hutI (Q5PG58)
- Salmonella paratyphi B (strain ATCC BAA-1250 / SPB7): hutI (A9MTJ5)
- Salmonella paratyphi C (strain RKS4594): hutI (C0PWX5)
- Salmonella schwarzengrund (strain CVM19633): hutI (B4TQT2)
- Salmonella typhi: hutI (Q8Z8A0)
- Salmonella typhimurium (strain LT2 / SGSC1412 / ATCC 700720): hutI (Q8ZQR2)
- Serratia proteamaculans (strain 568): hutI (A8GDJ0)
- Shewanella amazonensis (strain ATCC BAA-1098 / SB2B): hutI (A1S1N6)
- Shewanella baltica (strain OS155 / ATCC BAA-1091): hutI (A3DAF6)
- Shewanella baltica (strain OS185): hutI (A6WHH8)
- Shewanella baltica (strain OS195): hutI (A9KV78)
- Shewanella baltica (strain OS223): hutI (B8E3L5)
- Shewanella denitrificans (strain OS217 / ATCC BAA-1090 / DSM 15013): hutI (Q12T48)
- Shewanella frigidimarina (strain NCIMB 400): hutI (Q07W34)
- Shewanella halifaxensis (strain HAW-EB4): hutI (B0TM54)
- Shewanella loihica (strain ATCC BAA-1088 / PV-4): hutI (A3QJH7)
- Shewanella oneidensis (strain ATCC 700550 / JCM 31522 / CIP 106686 / LMG 19005 / NCIMB 14063 / MR-1): hutI (Q8EKJ7)
- Shewanella pealeana (strain ATCC 700345 / ANG-SQ1): hutI (A8HA94)
- Shewanella piezotolerans (strain WP3 / JCM 13877): hutI (B8CGY2)
- Shewanella putrefaciens (strain CN-32 / ATCC BAA-453): hutI (A4Y1I0)
- Shewanella sediminis (strain HAW-EB3): hutI (A8G1S8)
- Shewanella sp. (strain ANA-3): hutI (A0KRC4)
- Shewanella sp. (strain MR-4): hutI (Q0HP39)
- Shewanella sp. (strain MR-7): hutI (Q0I0K7)
- Shewanella sp. (strain W3-18-1): hutI (A1RQ59)
- Shewanella woodyi (strain ATCC 51908 / MS32): hutI (B1KP58)
- Shouchella clausii (strain KSM-K16) (Alkalihalobacillus clausii): hutI (Q5WCP8)
- Solibacter usitatus (strain Ellin6076): hutI (Q01W05)
- Sphingopyxis alaskensis (strain DSM 13593 / LMG 18877 / RB2256) (Sphingomonas alaskensis): hutI (Q1GSH1)
- Staphylococcus aureus (strain COL): hutI (Q5HDM7)
- Staphylococcus aureus (strain JH1): hutI (A6U455)
- Staphylococcus aureus (strain JH9): hutI (A5IVB2)
- Staphylococcus aureus (strain MRSA252): hutI (Q6GEA5)
- Staphylococcus aureus (strain MSSA476): hutI (Q6G6Z0)
- Staphylococcus aureus (strain MW2): hutI (Q8NV65)
- Staphylococcus aureus (strain Mu3 / ATCC 700698): hutI (A7X5T3)
- Staphylococcus aureus (strain Mu50 / ATCC 700699): hutI (P64417)
- Staphylococcus aureus (strain N315): hutI (P64418)
- Staphylococcus aureus (strain NCTC 8325 / PS 47): hutI (Q2FVT6)
- Staphylococcus aureus (strain Newman): hutI (A6QJH1)
- Staphylococcus aureus (strain USA300 / TCH1516): hutI (A8Z519)
- Staphylococcus aureus (strain USA300): hutI (Q2FEG6)
- Staphylococcus aureus (strain bovine RF122 / ET3-1): hutI (Q2YYV8)
- Staphylococcus saprophyticus subsp. saprophyticus (strain ATCC 15305 / DSM 20229 / NCIMB 8711 / NCTC 7292 / S-41): hutI (Q49ZQ6)
- Stenotrophomonas maltophilia (strain R551-3): hutI (B4SP54)
- Streptococcus gordonii: hutI (P42358)
- Streptococcus gordonii (strain Challis / ATCC 35105 / BCRC 15272 / CH1 / DL1 / V288): hutI (A8AZ63)
- Streptococcus pyogenes serotype M1: hutI (P58080)
- Streptococcus pyogenes serotype M12 (strain MGAS2096): hutI (Q1J9F6)
- Streptococcus pyogenes serotype M12 (strain MGAS9429): hutI (Q1JJK6)
- Streptococcus pyogenes serotype M18 (strain MGAS8232): hutI (Q8NZ53)
- Streptococcus pyogenes serotype M2 (strain MGAS10270): hutI (Q1JEK8)
- Streptococcus pyogenes serotype M28 (strain MGAS6180): hutI (Q48QZ6)
- Streptococcus pyogenes serotype M3 (strain ATCC BAA-595 / MGAS315): hutI (P0DB76)
- Streptococcus pyogenes serotype M3 (strain SSI-1): hutI (P0DB77)
- Streptococcus pyogenes serotype M4 (strain MGAS10750): hutI (Q1J4C4)
- Streptococcus pyogenes serotype M49 (strain NZ131): hutI (B5XIX5)
- Streptococcus pyogenes serotype M5 (strain Manfredo): hutI (A2RGR8)
- Streptococcus pyogenes serotype M6 (strain ATCC BAA-946 / MGAS10394): hutI (Q5X9L1)
- Streptococcus sanguinis (strain SK36): hutI (A3CL31)
- Streptomyces avermitilis (strain ATCC 31267 / DSM 46492 / JCM 5070 / NBRC 14893 / NCIMB 12804 / NRRL 8165 / MA-4680): hutI (Q82HL5)
- Streptomyces coelicolor (strain ATCC BAA-471 / A3(2) / M145): hutI (Q9KZ78)
- Streptomyces griseus subsp. griseus (strain JCM 4626 / CBS 651.72 / NBRC 13350 / KCC S-0626 / ISP 5235): hutI (B1VUR8)
- Symbiobacterium thermophilum (strain DSM 24528 / JCM 14929 / IAM 14863 / T): hutI (Q67JH7)
- Syntrophobacter fumaroxidans (strain DSM 10017 / MPOB): hutI (A0LKV6)
- Thermoanaerobacter pseudethanolicus (strain ATCC 33223 / 39E) (Clostridium thermohydrosulfuricum): hutI (B0KCB7)
- Thermoplasma acidophilum (strain ATCC 25905 / DSM 1728 / JCM 9062 / NBRC 15155 / AMRC-C165): hutI (Q9HLJ0)
- Thermoplasma volcanium (strain ATCC 51530 / DSM 4299 / JCM 9571 / NBRC 15438 / GSS1): hutI (Q978N3)
- Treponema denticola (strain ATCC 35405 / DSM 14222 / CIP 103919 / JCM 8153 / KCTC 15104): hutI (Q73RN8)
- Verminephrobacter eiseniae (strain EF01-2): hutI (A1WP07)
- Vibrio campbellii (strain ATCC BAA-1116): hutI (A7MVK3)
- Vibrio cholerae serotype O1 (strain ATCC 39315 / El Tor Inaba N16961): hutI (Q9KSQ1)
- Vibrio cholerae serotype O1 (strain ATCC 39541 / Classical Ogawa 395 / O395): hutI (A5F1X8)
- Vibrio cholerae serotype O1 (strain M66-2): hutI (C3LLQ1)
- Vibrio parahaemolyticus serotype O3:K6 (strain RIMD 2210633): hutI (Q87Q74)
- Vibrio vulnificus (strain CMCP6): hutI (Q8DA18)
- Vibrio vulnificus (strain YJ016): hutI (Q7MK61)
- Xanthomonas campestris pv. campestris (strain 8004): hutI (Q4UTC0)
- Xanthomonas campestris pv. campestris (strain ATCC 33913 / DSM 3586 / NCPPB 528 / LMG 568 / P 25): hutI (Q8PAA6)
- Xanthomonas citri pv. citri (strain 306): hutI (Q8PLZ7)
- Xanthomonas euvesicatoria pv. vesicatoria (strain 85-10) (Xanthomonas campestris pv. vesicatoria): hutI (Q3BV03)
- Xanthomonas oryzae pv. oryzae (strain KACC10331 / KXO85): hutI (Q5H071)
- Xanthomonas oryzae pv. oryzae (strain MAFF 311018): hutI (Q2P345)
- Xanthomonas oryzae pv. oryzae (strain PXO99A): hutI (B2SJI1)
- Xenopus laevis (African clawed frog): amdhd1 (Q561L6)
- Xenopus tropicalis (Western clawed frog) (Silurana tropicalis): amdhd1 (Q68EP2)
- Yersinia enterocolitica serotype O:8 / biotype 1B (strain NCTC 13174 / 8081): hutI (A1JS25)
- Yersinia pestis: hutI (Q9ZC74)
- Yersinia pestis (strain Pestoides F): hutI (A4TJT7)
- Yersinia pestis bv. Antiqua (strain Angola): hutI (A9QZ55)
- Yersinia pestis bv. Antiqua (strain Antiqua): hutI (Q1C8A1)
- Yersinia pestis bv. Antiqua (strain Nepal516): hutI (Q1CJP8)
- Yersinia pseudotuberculosis serotype I (strain IP32953): hutI (Q66B14)
- Yersinia pseudotuberculosis serotype O:1b (strain IP 31758): hutI (A7FIK8)
- Yersinia pseudotuberculosis serotype O:3 (strain YPIII): hutI (B1JMC6)
